Al-Raqad syndrome
KEGG disease H01878
Category: Congenital malformation

Al-Raqad syndrome (ARS) is a novel clinical entity, and is an autosomal recessive disorder with anomalies in multiple organs. Its most salient phenotypes comprise severe growth delay, neurological defects, cognitive impairment, skeletal and cardiac anomalies. Its genetic etiology can be attributed to homozygous loss-of-function alleles in the DCPS gene. The DCPS protein is the scavenger mRNA decapping enzyme which functions in the last step of the 3' end mRNA decay pathway.

## Genes
* DCPS (decapping enzyme, scavenger)

## Pathways
* RNA degradation (hsa03018)

## Classification
* Human diseases in ICD-11 classification > 20 Developmental anomalies > Multiple developmental anomalies or syndromes > LD2F  Syndromes with multiple structural anomalies, without predominant body system involvement

## Cross-references
* ICD-11: LD2F.1Y
* OMIM: 616459

## References
* Ng CK et al. Loss of the scavenger mRNA decapping enzyme DCPS causes syndromic intellectual disability with neuromuscular defects. Hum Mol Genet 24:3163-71 (2015) doi:10.1093/hmg/ddv067
* Ahmed I et al. Mutations in DCPS and EDC3 in autosomal recessive intellectual disability indicate a crucial role for mRNA decapping in neurodevelopment. Hum Mol Genet 24:3172-80 (2015) doi:10.1093/hmg/ddv069
